MNXR180825: phospholipid: diacylglycerol acyltransferase (18:1(11Z))

Reaction: 1,2-Diacyl-sn-glycerol (1-(9Z)-octadecenoyl,2-(11Z)-octadecenoyl, 18:1(9Z)/18:1(11Z)) (MNXM145573) + 1-hexadecanoyl,2-(11Z)-octadecenoyl-sn-glycerol 3-phosphate (MNXM145834) = Triacylglycerol (18:1(9Z)/18:1(11Z)/18:1(11Z)) (MNXM728166) + 1-hexadecanoyl-sn-glycerol 3-phosphate (MNXM732966)
Not balanced or not checked.
Compounds:
- 1,2-Diacyl-sn-glycerol (1-(9Z)-octadecenoyl,2-(11Z)-octadecenoyl, 18:1(9Z)/18:1(11Z)) (MNXM145573; biggM:12dgr1819Z18111Z)
- 1-hexadecanoyl,2-(11Z)-octadecenoyl-sn-glycerol 3-phosphate (MNXM145834; biggM:pa16018111Z)
- Triacylglycerol (18:1(9Z)/18:1(11Z)/18:1(11Z)) (MNXM728166; seedM:cpd30595)
- 1-hexadecanoyl-sn-glycerol 3-phosphate (MNXM732966; seedM:cpd15327)

The same reaction in each source database:
- ModelSEED rxn35068 (phospholipid: diacylglycerol acyltransferase (18:1(11Z)); R_PLDAGAT1819Z18111Z18111Z1): 1,2-Diacyl-sn-glycerol (1-(9Z)-octadecenoyl,2-(11Z)-octadecenoyl, 18:1(9Z)/18:1(11Z)) + 1-hexadecanoyl,2-(11Z)-octadecenoyl-sn-glycerol 3-phosphate = 1-hexadecanoyl-sn-glycerol 3-phosphate + Triacylglycerol (18:1(9Z)/18:1(11Z)/18:1(11Z))
